Iodide organification/coupling reactions
KEGG network element N00803, Homo sapiens
Type: Reference

Definition:
TG+(Iodide+Tyr) -- TPO -> TG+(MIT,DIT) -- TPO -> TG+(T3,T4)

Steps:
1. TG+(Iodide+Tyr) (TG+(Iodide+L-Tyrosine)) is converted or moved to TG+(MIT,DIT) (TG+(3-Iodo-L-tyrosine, 3, 5-Diiodo-L-tyrosine)) by TPO.
2. TG+(MIT,DIT) is converted or moved to TG+(T3,T4) (TG+(Triiodothyronine, Thyroxine)) by TPO.

Metabolites:
* Iodide (C00708)
* L-Tyrosine (C00082)
* 3-Iodo-L-tyrosine (C02515)
* 3,5-Diiodo-L-tyrosine (C01060)
* Triiodothyronine (C02465)
* Thyroxine (C01829)

Genes:
* TG; thyroglobulin (GeneID 7038)
* TPO; thyroid peroxidase (GeneID 7173)

Network maps:
* TRH-TSH-TH signaling (nt06322)

Pathways:
* Thyroid hormone synthesis (hsa04918)
* Tyrosine metabolism (hsa00350)

References:
* Leung A et al. Role of iodine in thyroid physiology. Expert Rev Endocrinol Metab 5:593-602 (2010) doi:10.1586/eem.10.40
* Pesce L and Kopp P. Iodide transport: implications for health and disease. Int J Pediatr Endocrinol 2014:8 (2014) doi:10.1186/1687-9856-2014-8
* Clinckspoor I et al. Vitamin D in thyroid tumorigenesis and development. Prog Histochem Cytochem 48:65-98 (2013) doi:10.1016/j.proghi.2013.07.001
